Organism: Rhodococcus opacus (strain B4)

Sub-pathway: L-histidine from 5-phospho-alpha-D-ribose 1-diphosphate
Step 1 of 9: ATP phosphoribosyltransferase, gene hisG (ROP_05920), UniProt C1ASQ7, EC 2.4.2.17
  1-(5-phospho-beta-D-ribosyl)-ATP + diphosphate = 5-phospho-alpha-D-ribose 1-diphosphate + ATP [RHEA:18473]
  Cofactors: Mg(2+)
  Regulation: Feedback inhibited by histidine.
  Location: Cytoplasm
  Function: Catalyzes the condensation of ATP and 5-phosphoribose 1-diphosphate to form N'-(5'-phosphoribosyl)-ATP (PR-ATP). Has a crucial role in the pathway because the rate of histidine biosynthesis seems to be controlled primarily by regulation of HisG enzymatic activity.
  Evidence for the pathway: by sequence model
Step 2 of 9: Phosphoribosyl-ATP pyrophosphatase, gene hisE (ROP_05930), UniProt C1ASQ8, EC 3.6.1.31
  1-(5-phospho-beta-D-ribosyl)-ATP + H2O = 1-(5-phospho-beta-D-ribosyl)-5'-AMP + diphosphate + H(+) [RHEA:22828]
  Location: Cytoplasm
  Evidence for the pathway: by sequence model
Step 3 of 9: Phosphoribosyl-AMP cyclohydrolase, gene hisI (ROP_07470), UniProt C1ATY6, EC 3.5.4.19
  1-(5-phospho-beta-D-ribosyl)-5'-AMP + H2O = 1-(5-phospho-beta-D-ribosyl)-5-[(5-phospho-beta-D-ribosylamino)methylideneamino]imidazole-4-carboxamide [RHEA:20049]
  Cofactors: Mg(2+), Zn(2+)
  Location: Cytoplasm
  Function: Catalyzes the hydrolysis of the adenine ring of phosphoribosyl-AMP.
  Evidence for the pathway: by sequence model
Step 4 of 9: 1-(5-phosphoribosyl)-5-[(5-phosphoribosylamino)methylideneamino] imidazole-4-carboxamide isomerase, gene hisA (ROP_07500), UniProt C1ATY9, EC 5.3.1.16
  1-(5-phospho-beta-D-ribosyl)-5-[(5-phospho-beta-D-ribosylamino)methylideneamino]imidazole-4-carboxamide = 5-[(5-phospho-1-deoxy-D-ribulos-1-ylimino)methylamino]-1-(5-phospho-beta-D-ribosyl)imidazole-4-carboxamide [RHEA:15469]
  Location: Cytoplasm
  Evidence for the pathway: by sequence model
Step 5 of 9: Imidazole glycerol phosphate synthase subunit HisF, gene hisF (ROP_07480), UniProt C1ATY7, EC 4.3.2.10
  5-[(5-phospho-1-deoxy-D-ribulos-1-ylimino)methylamino]-1-(5-phospho-beta-D-ribosyl)imidazole-4-carboxamide + L-glutamine = D-erythro-1-(imidazol-4-yl)glycerol 3-phosphate + 5-amino-1-(5-phospho-beta-D-ribosyl)imidazole-4-carboxamide + L-glutamate + H(+) [RHEA:24793]
  Location: Cytoplasm
  Evidence for the pathway: by sequence model
Step 6 of 9: Imidazoleglycerol-phosphate dehydratase, gene hisB (ROP_07550), UniProt C1ATZ4, EC 4.2.1.19
  D-erythro-1-(imidazol-4-yl)glycerol 3-phosphate = 3-(imidazol-4-yl)-2-oxopropyl phosphate + H2O [RHEA:11040]
  Location: Cytoplasm
  Evidence for the pathway: by sequence model
Step 7 of 9: Histidinol-phosphate aminotransferase, gene hisC (ROP_07560), UniProt C1ATZ5, EC 2.6.1.9
  L-histidinol phosphate + 2-oxoglutarate = 3-(imidazol-4-yl)-2-oxopropyl phosphate + L-glutamate [RHEA:23744]
  Cofactors: pyridoxal 5'-phosphate
  Evidence for the pathway: by sequence model

Pathway: L-histidine biosynthesis (amino-acid biosynthesis) in Rhodococcus opacus (strain B4).
